Relations of Homo sapiens ERVK-6 in Comparative Toxicogenomics Database, through Pathway Commons

ERVK-6 is affected by 5-aza-2'-deoxycytidine [PMID 23300844]; cisplatin [PMID 23300844].